# OG2516_10476 regulon

Organism: Oceanicola granulosus HTCC2516
Source: RegPrecise 3
Regulator type: Transcription factor
Size: 8 genes in 2 operons
Method: comparative genomics reconstruction; positions are relative to the first gene's start codon

Regulated operons:
Operon OG2516_10476
  Sites: TCCTGTAAACGTTTACGACG at -80 (score 5.9); TTTTGAAAACGTTTACGAAA at -28 (score 5.5)
  OG2516_10476: Transcriptional regulator for sugar utilization, LacI family
Operon COG0673-COG1082-SMb21595-SMb21594-SMb21593-SMb21592-COG3533
  Sites: TTTCGTAAACGTTTTCAAAA at -111 (score 5.5); CGTCGTAAACGTTTACAGGA at -59 (score 5.9)
  COG0673 (OG2516_10471): Predicted dehydrogenases and related proteins
  COG1082 (OG2516_10466): Sugar phosphate isomerases/epimerases
  SMb21595 (OG2516_10461): Sugar ABC transporter, periplasmic sugar-binding protein
  SMb21594 (OG2516_10456): Sugar ABC transporter, membrane spanning protein
  SMb21593 (OG2516_10451): Sugar ABC transporter, inner membrane protein
  SMb21592 (OG2516_10446): Sugar ABC transporter, ATP-binding protein
  COG3533 (OG2516_10441): Uncharacterized protein conserved in bacteria

Biological process: Sugar utilization
Regulator family: LacI
Regulator locus tag: OG2516_10476
Regulog: OG2516_10476 - Rhodobacterales
